(S)-6-hydroxynicotine:oxygen oxidoreductase
KEGG reaction R03202

[Equation]
(S)-6-Hydroxynicotine + H2O + Oxygen <=> 6-Hydroxypseudooxynicotine + Hydrogen peroxide

[Compounds]
- H2O (C00001, H2O)
- Oxygen (C00007, O2)
- Hydrogen peroxide (C00027, H2O2)
- (S)-6-Hydroxynicotine (C01056, C10H14N2O)
- 6-Hydroxypseudooxynicotine (C01297, C10H14N2O2)

[Substrate-product pairs]
- (S)-6-Hydroxynicotine / 6-Hydroxypseudooxynicotine (RC00875)
- Oxygen / Hydrogen peroxide (RC02755)

[Enzymes]
- (S)-6-hydroxynicotine oxidase (EC 1.5.3.5)

[Orthologs]
- (S)-6-hydroxynicotine oxidase (nctB, 6-hlno, K19826)

[Comment]
- two-step reaction (see R11048+R11049)

[Cross-references]
- RHEA: 11883
